Pentose phosphate pathway in Hydrogenobaculum sp. (strain Y04AAS1)

Class: Carbohydrate degradation

Sub-pathway: D-glyceraldehyde 3-phosphate and beta-D-fructose 6-phosphate from D-ribose 5-phosphate and D-xylulose 5-phosphate (non-oxidative stage)
Step 2 of 3: Transaldolase, gene tal (HY04AAS1_0815), UniProt B4U8P1, EC 2.2.1.2
  D-sedoheptulose 7-phosphate + D-glyceraldehyde 3-phosphate = D-erythrose 4-phosphate + beta-D-fructose 6-phosphate [RHEA:17053]
  Location: Cytoplasm
  Evidence for the pathway: by sequence model
